Protein: ELK1 (ETS transcription factor ELK1)
Organism: Homo sapiens
Source: PhosphoSitePlus regulatory sites
Protein type: DNA-binding; Transcription factor
UniProt: P19419

Modified sites with a known effect (8):
- K35 ubiquitylation: SRDGGEFkLVDAEEV | function: molecular association, regulation | process: transcription, inhibited | other binding: DNA (disrupted) | PMID 30854565
- K230 sumoylation: PPEAPNLkSEELNVE | function: sumoylation; intracellular localization | process: cell differentiation, inhibited; transcription, induced; transcription, inhibited | note: Both ELK1 and ELK-3R promote transcription, K230R, K249R, K254R does not prevent ELK1 SUMOylation, ELK1 and ELK1-3R show same  intracellular localization | PMID 14992729; 15210726; 17036045; 30789974
- K249 sumoylation: RALPPEVkVEGPKEE | function: sumoylation; intracellular localization | process: cell differentiation, inhibited; transcription, induced; transcription, inhibited | note: Both ELK1 and ELK-3R promote transcription, K230R, K249R, K254R does not prevent ELK1 SUMOylation, ELK1 and ELK1-3R show same  intracellular localization | PMID 14992729; 15210726; 17036045; 30789974
- K254 sumoylation: EVKVEGPkEELEVAG | function: sumoylation; intracellular localization | process: cell differentiation, inhibited; transcription, induced | note: Both ELK1 and ELK-3R promote transcription, K230R, K249R, K254R does not prevent ELK1 SUMOylation, ELK1 and ELK1-3R show same  intracellular localization ; regulates kinetics of nuclear export | PMID 15210726; 30789974
- S324 phosphorylation: RDLELPLsPSLLGGP | function: activity, induced; protein conformation | process: transcription, induced | PMID 8262053
- S383 phosphorylation: IHFWSTLsPIAPRSP | function: activity, induced; molecular association, regulation; intracellular localization; protein conformation | process: carcinogenesis, induced; apoptosis, altered; cell growth, induced; transcription, induced; transcription, altered | protein binding: AurA (induced) | other binding: DNA (induced) | PMID 11145955; 12887893; 20727996; 21258408; 21730285; 23322625; 32034306; 34497368; 8262053; 9130707
- S389 phosphorylation: LSPIAPRsPAKLSFQ | function: activity, induced; protein conformation | process: transcription, induced; transcription, altered | PMID 11145955; 8262053; 9130707
- T417 phosphorylation: ISVDGLStPVVLSPG | function: enzymatic activity, induced | process: apoptosis, induced | PMID 33247204; 34572320
